H2BC1: pathway-derived functional interactions
Reactome functional interaction network. Organism: Homo sapiens.

H2BC1 is acted on by [catalysis] ATF2.
H2BC1 is functionally linked, without direction, to [same complex, shared input] CDC73, CTR9, LEO1, PAF1, RNF20, RNF40, RPS27A, RTF1, SKIC8, UBA52, UBB, UBC, UBE2A, UBE2B, WAC.